AP-1_I (AP-1 (JUN/:FOS))
Signalling relations curated in SPIKE. Organism: Homo sapiens.

Complex with members: JUN, FOS
Member of: CHOP-AP-1_I (complex)
Upstream: p38 activates (+) AP-1_I, acting on FOS [Ferreiro 2010, PMID 20682780]
Upstream: GSK3B inhibits (-) AP-1_I by mrna stability, acting on FOSL1 [Saraiva 2010, PMID 20154735]
Upstream: DDIT3 activates (+) AP-1_I by physical interaction, acting on FOSL1 [Ubeda 1999, PMID 10523647]
Upstream: APEX1 activates (+) AP-1_I, acting on FOSL1 [Yuan 2009, PMID 18786561]
Upstream: BATF inhibits (-) AP-1_I by physical interaction, acting on JUN [Echlin 2000, PMID 10777209] [Williams 2001, PMID 11466704] [Thornton 2006, PMID 16380965]
Upstream: TCL1A inhibits (-) AP-1_I by physical interaction, acting on JUN [Pekarsky 2008, PMID 19064921]
Upstream: MAPK8 activates (+) AP-1_I by transcription regulation, acting on FOS [Jin 2005, PMID 15725726]
Downstream: AP-1_I activates (+) C3AR1 by transcription regulation [Martin 2005, PMID 16116202]
Downstream: AP-1_I activates (+) proliferation by transcription regulation [Shaulian 2001, PMID 11402335]
Downstream: AP-1_I activates (+) MIR21 by transcription regulation [Fujita 2008, PMID 18384814]
Downstream: AP-1_I activates (+) CXCL16 by transcription regulation [Chandrasekar 2005, PMID 15890643]
Downstream: AP-1_I regulates (effect not stated) MMP1 by transcription regulation [Tower 2003, PMID 14519134]
Downstream: AP-1_I regulates (effect not stated) ELN by transcription regulation [Hollow 1975, PMID 1155758]
Downstream: AP-1_I regulates (effect not stated) NQO1 by transcription regulation [Venugopal 1996, PMID 8962164]
Downstream: AP-1_I regulates (effect not stated) CDKN2A by transcription regulation [Ameyar-Zazoua 2005, PMID 15688012]
Downstream: AP-1_I regulates (effect not stated) MMP9 by transcription regulation [Belguise 2005, PMID 15608675] [Gurtner 1972, PMID 4565943] [Takagi 2009, PMID 19208844]
Downstream: AP-1_I activates (+) CXCL8 by transcription regulation [Kim 2005, PMID 16263754] [Ferreiro 2010, PMID 20682780]
Downstream: AP-1_I activates (+) p38 [Ferreiro 2010, PMID 20682780]
Downstream: AP-1_I activates (+) IL12B by transcription regulation. Imported from Kegg by Jekis Assa [Cao 2002, PMID 12421951] [Ma 2004, PMID 14688340]
Downstream: AP-1_I activates (+) CCND1 by transcription regulation [Ouafik 2009, PMID 19166930] [Brown 1998, PMID 9710644]
Downstream: AP-1_I activates (+) CXCL2 by transcription regulation [Kim 2003, PMID 14597166]
Downstream: AP-1_I activates (+) CEBPB by transcription regulation [Lin 2002, PMID 12215258]
Downstream: AP-1_I activates (+) LBP by transcription regulation. human hepatoma cell line [Kirschning 1997, PMID 9442384]
Downstream: AP-1_I activates (+) CSF2 by transcription regulation [Cockerill 1995, PMID 7891702] [Wang 1994, PMID 8289796]
Downstream: AP-1_I activates (+) IL6 by transcription regulation [Morishita 2009, PMID 19251936] [Grassl 1999, PMID 10405202] [Zerbini 2003, PMID 12727841] [Baccam 2003, PMID 12626566] [Hungness 2000, PMID 11028561]
Downstream: AP-1_I activates (+) HBEGF by transcription regulation [Park 1999, PMID 10444406]
Downstream: AP-1_I activates (+) CD44 by transcription regulation [Lamb 1997, PMID 9001250]
Downstream: AP-1_I activates (+) IL4 by transcription regulation [Li-Weber 1998, PMID 9686601]
Downstream: AP-1_I activates (+) TNF by transcription regulation. monocytes [Diaz 2000, PMID 10954918] [Fu 2002, PMID 11991968]
Downstream: AP-1_I inhibits (-) SPARC by transcription regulation [Vial 2000, PMID 11042689] [Vial 2000, PMID 10777211]
Downstream: AP-1_I activates (+) GRIA2 by transcription regulation [Myers 1999, PMID 10331083] [Kelz 1999, PMID 10499584]
Downstream: AP-1_I activates (+) BCL3 by transcription regulation [Rebollo 2000, PMID 10779330]
Downstream: AP-1_I activates (+) IL2 by transcription regulation. T cells [Schafer 2003, PMID 12649301]
Downstream: AP-1_I activates (+) FASLG by transcription regulation [Kasibhatla 1998, PMID 9660938]
Downstream: AP-1_I inhibits (-) CDKN1A by transcription regulation [Shaulian 2000, PMID 11136975]
Downstream: AP-1_I activates (+) BCL2L11 by transcription regulation [Whitfield 2001, PMID 11301023]
Downstream: AP-1_I activates (+) IL10 by transcription regulation. T cells [Schafer 2003, PMID 12649301]
Downstream: AP-1_I activates (+) IL5 by transcription regulation. T cells [Schafer 2003, PMID 12649301]
Downstream: AP-1_I activates (+) IL1B by transcription regulation. THP-1 cells [Serkkola 1993, PMID 8386622]
Downstream: AP-1_I activates (+) BDNF by transcription regulation [Zhang 2002, PMID 11925568]
Downstream: AP-1_I activates (+) VCAM1 by transcription regulation [Park 2003, PMID 12479867] [Lin 1996, PMID 9125308] [Kacimi 1998, PMID 9529162]
Downstream: AP-1_I activates (+) PTGS2 by transcription regulation [Guo 2001, PMID 11292836] [Janelle 2002, PMID 12068008]
Downstream: AP-1_I activates (+) CCL2 by transcription regulation [Lin 2004, PMID 15022320] [Chen 2004, PMID 14978197]
Downstream: AP-1_I activates (+) ICAM1 by transcription regulation [Yuan 2001, PMID 11786300] [Blaber 2003, PMID 12506144]
Downstream: AP-1_I activates (+) IL18 by transcription regulation. RAW 264.7 macrophages [Kim 2000, PMID 10975835]
Downstream: AP-1_I activates (+) NOS2 by transcription regulation. A549 cells [Marks-Konczalik 1998, PMID 9712833]